The Pore-forming B18 Peptide derived from the B49Mod1 Protein (B49-B18) Family (TC 1.D.118)
============================================================

Transporter Classification Database family. Class 1: Channels/Pores; subclass 1.D: Non-Ribosomally Synthesized Channels. 3 transport systems.

1.D.118.1.1  The bone marrow stromal antigen 2, BST2. of 180 aas and 1 TMS. The pore-forming B18 peptide is derived from this protein (residues 80 - 97) (Lyu et al. 2020).
Example: BST-2 of Homo sapiens
Substrates: sodium(1+), potassium(1+), hydron, proton
Protein: BST2 (Q10589) - Bone marrow stromal antigen 2 - Homo sapiens (Human) - 1 TMS - Golgi apparatus
Structures: 2LK9, 2X7A, 2XG7, 3MQ7, 3MQ9, 3MQB, 3MQC, 3NWH, 4P6Z, 6CM9, 6CRI, 6D83, 6D84, 6DFF

1.D.118.1.2  Bone marrow stromal antigen 2, BSA2, of 158 aas and 1 N-terminal TMS.
Example: BSA2 of Phascolarctos cinereus
Protein: XP_020825022.1 - bone marrow stromal antigen 2 - Phascolarctos cinereus - 1 TMS

1.D.118.1.3  Uncharacterized protein of 424 aas and 2 TMSs, one N-terminal and one central. The first domain seems to be homologous to BSA2 (TC# 1.D.118 .1.1).
Example: UP of Sorex araneus (European shrew)
Protein: XP_004616922.1 - PREDICTED: uncharacterized protein LOC101556106 - Sorex araneus - 2 TMS